Avenacin B-2
KEGG compound C08927

## Properties
* Formula: C54H80O20
* Exact mass: 1048.5243
* Mol weight: 1049.20

## Classification
* Phytochemical compounds > Terpenoids > Triterpenoids (C30) > Others

## Cross-references
* CAS: 90547-93-6
* PubChem: 11119
* ChEBI: 2936
* KNApSAcK: C00003503
* J-GLOBAL: J1.348.258F
